LiaR regulon
Paenibacillus sp. JDR-2, RegPrecise 3

Biological process: Cell wall-active antibiotics stress response
Effector: LiaS, sensor histidine kinase (bacitracin, nisin, ramoplanin, vancomycin)
Regulator family: OmpR
Regulator locus tag: Pjdr2_4785, Pjdr2_1107
Regulog: LiaR - Bacillales
Regulator type: Transcription factor
Regulation mode: activator
Size: 3 genes in 1 operons
Method: comparative genomics reconstruction; positions are relative to the first gene's start codon

Regulated operons:
- liaIF-liaS-liaR. Site: CTCCGTCTCGAGACCGAT at -115 (score 4.8). Genes: liaIF (Pjdr2_4787): Predicted membrane protein LiaI / Inhibitor of LiaR-dependent gene expression LiaF; liaS (Pjdr2_4786): Two-component sensor histidine kinase sensing cell wall stress; liaR (Pjdr2_4785): Two component transcriptional regulator, LuxR family.
